Organism: Homo sapiens
Source: UniProt location, location

Members (168):
ABCA2, ABCB6, ABCC5, ABCG4, ABHD17A, ACAP2, AMN, ANKFY1, ANXA1, AP1G2, APPL2, AQP4, ARF6, ARHGAP10, ARHGAP26, ARHGAP32, ATG16L1, ATP6AP2, ATP6V0A2, ATP8A2, BECN1, CD164, CD1A, CD1B, CD1C, CD1D, CD68, CHMP1A, CHMP5, CHMP6, CLCN5, CLEC16A, COMMD1, CORO1C, CPTP, DIO3, DNAJC13, DTNBP1, EGFR, EHD2, FCGRT, FFAR4, FIG4, FURIN, FZD7, GGA1, GGA2, GGA3, GIMAP5, GNPNAT1
GOLIM4, GPR135, GPR61, GPR62, GRB14, HLA-DOA, HLA-DOB, HLA-DPA1, HLA-DPB1, HLA-DQA1, HLA-DQA2, HLA-DQB1, HLA-DQB2, HLA-DRB4, HLA-DRB5, HTR4, IGF2R, ITCH, KIF13A, LAMP1, LAMP2, LAMP5, LAPTM4B, LEPROT, LITAF, MARCHF2, MFSD8, MICAL1, MRC1, MTMR2, NCDN, NCF4, NDFIP1, NDFIP2, NSG1, NSG2, NTRK2, NUMB, OSBPL6, PARM1, PI4K2A, PIKFYVE, PLD3, PLEKHM1, PLIN3, PRAF2, RAB10, RAB11A, RAB11FIP3, RAB22A
RAB23, RAB5A, RAB7A, RAB8A, RAB8B, RABEPK, RET, RHOV, RNF144A, RNF167, SBF2, SCYL2, SLC15A3, SLC15A4, SLC30A2, SLC30A4, SLC46A1, SLC46A2, SLC48A1, SLC6A4, SLC9A6, SLC9B2, SNF8, SNX1, SNX10, SNX18, SNX25, SORL1, SORT1, SPG21, SPHK1, SPNS2, SPPL2B, STEAP1, STEAP2, STEAP3, STX12, SUN2, TAB2, TASL, TBC1D5, THSD1, TLR3, TLR8, TM9SF2, TMBIM1, TMEM108, TMEM150B, TMEM175, TMEM45B
TOM1, TOM1L1, TPCN1, UBE2D3, USP8, VAC14, VPS13A, VPS25, VPS26A, VPS29, VPS41, VPS45, VPS52, VPS53, VTA1, WDR44, ZDHHC1, ZNRF2

Category: Endosome membrane